Bile acid biosynthesis: steps and enzymes across species

Class: Lipid metabolism. Curated in 15 organisms.

Members:
- Cytochrome P450 7A1 (EC 1.14.14.26, 1.14.14.23), 5 proteins: cholesterol + reduced [NADPH--hemoprotein reductase] + O2 = 7alpha-hydroxycholesterol + oxidized [NADPH--hemoprotein reductase] + H2O + H(+); 4beta-hydroxycholesterol + reduced [NADPH--hemoprotein reductase] + O2 = 4beta,7alpha-dihydroxycholesterol + oxidized [NADPH--hemoprotein reductase] + H2O + H(+); lathosterol + reduced [NADPH--hemoprotein reductase] + O2 = 7alpha,8alpha-epoxy-5alpha-cholestan-3beta-ol + oxidized [NADPH--hemoprotein reductase] + H2O + H(+); lathosterol + reduced [NADPH--hemoprotein reductase] + O2 = 5alpha-cholestan-7-oxo-3beta-ol + oxidized [NADPH--hemoprotein reductase] + H2O + H(+); 7-dehydrocholesterol + reduced [NADPH--hemoprotein reductase] + O2 = 7-oxocholesterol + oxidized [NADPH--hemoprotein reductase] + H2O + H(+); (24S)-hydroxycholesterol + reduced [NADPH--hemoprotein reductase] + O2 = (24S)-7alpha-dihydroxycholesterol + oxidized [NADPH--hemoprotein reductase] + H2O + H(+); (24R)-hydroxycholesterol + reduced [NADPH--hemoprotein reductase] + O2 = (24R)-7alpha-dihydroxycholesterol + oxidized [NADPH--hemoprotein reductase] + H2O + H(+)
- Sterol 26-hydroxylase, mitochondrial (EC 1.14.15.15), 4 proteins: 5beta-cholestane-3alpha,7alpha,12alpha-triol + 6 reduced [adrenodoxin] + 3 O2 + 5 H(+) = (25R)-3alpha,7alpha,12alpha-trihydroxy-5beta-cholestan-26-oate + 6 oxidized [adrenodoxin] + 4 H2O; cholestanol + 2 reduced [adrenodoxin] + O2 + 2 H(+) = (25R)-26-hydroxycholestanol + 2 oxidized [adrenodoxin] + H2O; (25R)-3beta-hydroxycholest-5-en-7-one-26-al + 2 reduced [adrenodoxin] + O2 + H(+) = (25R)-3beta-hydroxycholest-5-en-7-one-26-oate + 2 oxidized [adrenodoxin] + H2O; (25R)-3beta,26-dihydroxycholest-5-en-7-one + 2 reduced [adrenodoxin] + O2 + 2 H(+) = (25R)-3beta-hydroxycholest-5-en-7-one-26-al + 2 oxidized [adrenodoxin] + 2 H2O; 7-oxocholesterol + 2 reduced [adrenodoxin] + O2 + 2 H(+) = (25R)-3beta,26-dihydroxycholest-5-en-7-one + 2 oxidized [adrenodoxin] + H2O; calciol + 2 reduced [adrenodoxin] + O2 + 2 H(+) = calcidiol + 2 oxidized [adrenodoxin] + H2O; (25R)-5beta-cholestane-3alpha,7alpha,12alpha,26-tetrol + 2 reduced [adrenodoxin] + O2 + 2 H(+) = (25R)-3alpha,7alpha,12alpha-trihydroxy-5beta-cholestan-26-al + 2 oxidized [adrenodoxin] + 2 H2O; 2 reduced [adrenodoxin] + cholesterol + O2 + 2 H(+) = (25R)-cholest-5-ene-3beta,26-diol + 2 oxidized [adrenodoxin] + H2O; (25R)-3beta,4beta-dihydroxycholest-5-en-26-al + 2 reduced [adrenodoxin] + O2 + H(+) = (25R)-3beta,4beta-dihydroxycholest-5-en-26-oate + 2 oxidized [adrenodoxin] + H2O; (25R)-4beta,26-dihydroxycholesterol + 2 reduced [adrenodoxin] + O2 + 2 H(+) = (25R)-3beta,4beta-dihydroxycholest-5-en-26-al + 2 oxidized [adrenodoxin] + 2 H2O; 4beta-hydroxycholesterol + 2 reduced [adrenodoxin] + O2 + 2 H(+) = (25R)-4beta,26-dihydroxycholesterol + 2 oxidized [adrenodoxin] + H2O; (25R)-3beta-hydroxy-5-cholesten-26-al + 2 reduced [adrenodoxin] + O2 + H(+) = (25R)-3beta-hydroxy-5-cholestenoate + 2 oxidized [adrenodoxin] + H2O; (25R)-cholest-5-ene-3beta,26-diol + 2 reduced [adrenodoxin] + O2 + 2 H(+) = (25R)-3beta-hydroxy-5-cholesten-26-al + 2 oxidized [adrenodoxin] + 2 H2O; (25R)-3alpha,7alpha,12alpha-trihydroxy-5beta-cholestan-26-al + 2 reduced [adrenodoxin] + O2 + H(+) = (25R)-3alpha,7alpha,12alpha-trihydroxy-5beta-cholestan-26-oate + 2 oxidized [adrenodoxin] + H2O; 5beta-cholestane-3alpha,7alpha,12alpha-triol + 2 reduced [adrenodoxin] + O2 + 2 H(+) = (25R)-5beta-cholestane-3alpha,7alpha,12alpha,26-tetrol + 2 oxidized [adrenodoxin] + H2O
- 3-hydroxyacyl-CoA dehydrogenase type-2 (EC 1.1.1.35, 1.1.1.62, 1.1.1.239, 1.1.1.178, 1.1.1.53, 1.1.1.159), 4 proteins: a (3S)-3-hydroxyacyl-CoA + NAD(+) = a 3-oxoacyl-CoA + NADH + H(+); (2S,3S)-3-hydroxy-2-methylbutanoyl-CoA + NAD(+) = 2-methyl-3-oxobutanoyl-CoA + NADH + H(+); testosterone + NAD(+) = androst-4-ene-3,17-dione + NADH + H(+); 5alpha-androstane-3alpha,17beta-diol + NAD(+) = 17beta-hydroxy-5alpha-androstan-3-one + NADH + H(+); 17beta-estradiol + NAD(+) = estrone + NADH + H(+); cholate + NAD(+) = 3alpha,12alpha-dihydroxy-7-oxo-5beta-cholanate + NADH + H(+); (3S)-3-hydroxybutanoyl-CoA + NAD(+) = acetoacetyl-CoA + NADH + H(+); (3S)-hydroxyoctanoyl-CoA + NAD(+) = 3-oxooctanoyl-CoA + NADH + H(+); (3S)-hydroxyhexadecanoyl-CoA + NAD(+) = 3-oxohexadecanoyl-CoA + NADH + H(+); 17beta-hydroxy-5alpha-androstan-3-one + NAD(+) = 5alpha-androstan-3,17-dione + NADH + H(+); 5alpha-pregnan-20beta-ol-3-one + NAD(+) = 5alpha-pregnane-3,20-dione + NADH + H(+); 3alpha-hydroxy-5alpha-pregnan-20-one + NAD(+) = 5alpha-pregnane-3,20-dione + NADH + H(+); cortisone + NAD(+) = 17alpha-hydroxypregn-4-en-3,11,20-trione-21-al + NADH + H(+); 11-dehydrocorticosterone + NAD(+) = pregn-4-ene-3,11,20,21-tetraone + NADH + H(+); cortisol + NAD(+) = 11beta,17alpha-dihydroxypregn-4-ene-3,20,21-trione + NADH + H(+); chenodeoxycholate + NAD(+) = 7-oxolithocholate + NADH + H(+); ursodeoxycholate + NAD(+) = 7-oxolithocholate + NADH + H(+); 3beta,7beta-dihydroxy-5beta-cholan-24-oate + NAD(+) = 3beta-hydroxy-7-oxo-5beta-cholan-24-oate + NADH + H(+)
- Alpha-methylacyl-CoA racemase (EC 5.1.99.4), 3 proteins: a (2S)-2-methylacyl-CoA = a (2R)-2-methylacyl-CoA; (25R)-3alpha,7alpha,12alpha-trihydroxy-5beta-cholestan-26-oyl-CoA = (25S)-3alpha,7alpha,12alpha-trihydroxy-5beta-cholestan-26-oyl-CoA; (2R,6)-dimethylheptanoyl-CoA = (2S,6)-dimethylheptanoyl-CoA; (2R)-pristanoyl-CoA = (2S)-pristanoyl-CoA
- 7-alpha-hydroxycholest-4-en-3-one 12-alpha-hydroxylase (EC 1.14.14.139), 3 proteins: 7alpha-hydroxycholest-4-en-3-one + reduced [NADPH--hemoprotein reductase] + O2 = 7alpha,12alpha-dihydroxycholest-4-en-3-one + oxidized [NADPH--hemoprotein reductase] + H2O + H(+); 5beta-cholestane-3alpha,7alpha-diol + reduced [NADPH--hemoprotein reductase] + O2 = 5beta-cholestane-3alpha,7alpha,12alpha-triol + oxidized [NADPH--hemoprotein reductase] + H2O + H(+); (25R)-3alpha,7alpha-dihydroxy-5beta-cholestan-26-oate + reduced [NADPH--hemoprotein reductase] + O2 = (25R)-3alpha,7alpha,12alpha-trihydroxy-5beta-cholestan-26-oate + oxidized [NADPH--hemoprotein reductase] + H2O + H(+); chenodeoxycholate + reduced [NADPH--hemoprotein reductase] + O2 = cholate + oxidized [NADPH--hemoprotein reductase] + H2O + H(+)
- Bile salt hydrolase/transferase (EC 2.3.1.-, 3.5.1.74, 3.5.1.24, 3.5.1.-), 3 proteins: glycocholate + H2O = cholate + glycine; glycodeoxycholate + H2O = deoxycholate + glycine; chenodeoxycholate + glycine = glycochenodeoxycholate + H2O; cholate + taurine = taurocholate + H2O; taurodeoxycholate + H2O = deoxycholate + taurine; taurochenodeoxycholate + H2O = chenodeoxycholate + taurine; an L-alpha-amino acid + cholate = an N-choloyl-L-alpha-amino acid + H2O; an L-alpha-amino acid + taurocholate = an N-choloyl-L-alpha-amino acid + taurine; cholate + L-alanine = L-alanocholate + H2O; taurocholate + L-alanine = L-alanocholate + taurine; cholate + L-serine = L-serocholate + H2O; taurocholate + L-serine = L-serocholate + taurine; cholate + L-histidine = L-histidocholate + H2O; taurocholate + L-histidine = L-histidocholate + taurine
- 24-hydroxycholesterol 7-alpha-hydroxylase (EC 1.14.14.26), 2 proteins: (24S)-hydroxycholesterol + reduced [NADPH--hemoprotein reductase] + O2 = (24S)-7alpha-dihydroxycholesterol + oxidized [NADPH--hemoprotein reductase] + H2O + H(+)
- Cytochrome P450 7B1 (EC 1.14.14.26, 1.14.14.29), 2 proteins: 25-hydroxycholesterol + reduced [NADPH--hemoprotein reductase] + O2 = 7alpha,25-dihydroxycholesterol + oxidized [NADPH--hemoprotein reductase] + H2O + H(+); (25R)-cholest-5-ene-3beta,26-diol + reduced [NADPH--hemoprotein reductase] + O2 = (25R)-cholest-5-en-3beta,7alpha,26-triol + oxidized [NADPH--hemoprotein reductase] + H2O + H(+); (24S)-hydroxycholesterol + reduced [NADPH--hemoprotein reductase] + O2 = (24S)-7alpha-dihydroxycholesterol + oxidized [NADPH--hemoprotein reductase] + H2O + H(+); (24S)-25-epoxycholesterol + reduced [NADPH--hemoprotein reductase] + O2 = (24S,25)-epoxy-7alpha-hydroxycholesterol + oxidized [NADPH--hemoprotein reductase] + H2O + H(+); (22R)-hydroxycholesterol + reduced [NADPH--hemoprotein reductase] + O2 = (22R,7alpha)-dihydroxycholesterol + oxidized [NADPH--hemoprotein reductase] + H2O + H(+); androst-5-en-3beta,17beta-diol + reduced [NADPH--hemoprotein reductase] + O2 = androst-5-en-3beta,7alpha,17beta-triol + oxidized [NADPH--hemoprotein reductase] + H2O + H(+); 5alpha-androstane-3beta,17beta-diol + reduced [NADPH--hemoprotein reductase] + O2 = 5alpha-androstane-3beta,6alpha,17beta-triol + oxidized [NADPH--hemoprotein reductase] + H2O + H(+); 3beta-hydroxyandrost-5-en-17-one + reduced [NADPH--hemoprotein reductase] + O2 = 3beta,7alpha-dihydroxyandrost-5-en-17-one + oxidized [NADPH--hemoprotein reductase] + H2O + H(+); 3beta-hydroxy-5alpha-androstan-17-one + reduced [NADPH--hemoprotein reductase] + O2 = 3beta,7alpha-dihydroxy-5alpha-androstan-17-one + oxidized [NADPH--hemoprotein reductase] + H2O + H(+); pregnenolone + reduced [NADPH--hemoprotein reductase] + O2 = 7alpha-hydroxypregnenolone + oxidized [NADPH--hemoprotein reductase] + H2O + H(+)
- Bile salt hydrolase/transferase (EC 2.3.1.-, 3.5.1.24, 3.5.1.-), 2 proteins: glycocholate + H2O = cholate + glycine; cholate + taurine = taurocholate + H2O; taurodeoxycholate + H2O = deoxycholate + taurine; glycodeoxycholate + H2O = deoxycholate + glycine; chenodeoxycholate + glycine = glycochenodeoxycholate + H2O; taurochenodeoxycholate + H2O = chenodeoxycholate + taurine; an L-alpha-amino acid + cholate = an N-choloyl-L-alpha-amino acid + H2O; an L-alpha-amino acid + taurocholate = an N-choloyl-L-alpha-amino acid + taurine; glycocholate + an L-alpha-amino acid = an N-choloyl-L-alpha-amino acid + glycine; cholate + L-histidine = L-histidocholate + H2O; taurocholate + L-histidine = L-histidocholate + taurine; glycocholate + L-histidine = L-histidocholate + glycine; cholate + L-arginine = L-arginocholate + H2O; taurocholate + L-arginine = L-arginocholate + taurine; glycocholate + L-arginine = L-arginocholate + glycine; cholate + L-phenylalanine = L-phenylalanocholate + H2O; taurocholate + L-phenylalanine = L-phenylalanocholate + taurine
- Conjugated bile acid hydrolase (EC 3.5.1.-, 3.5.1.74, 3.5.1.24), 2 proteins: cholate + taurine = taurocholate + H2O; taurodeoxycholate + H2O = deoxycholate + taurine; taurochenodeoxycholate + H2O = chenodeoxycholate + taurine; glycocholate + H2O = cholate + glycine
- 25-hydroxycholesterol 7-alpha-hydroxylase (EC 1.14.14.29), 1 protein: 25-hydroxycholesterol + reduced [NADPH--hemoprotein reductase] + O2 = 7alpha,25-dihydroxycholesterol + oxidized [NADPH--hemoprotein reductase] + H2O + H(+); (25R)-cholest-5-ene-3beta,26-diol + reduced [NADPH--hemoprotein reductase] + O2 = (25R)-cholest-5-en-3beta,7alpha,26-triol + oxidized [NADPH--hemoprotein reductase] + H2O + H(+)
- 3alpha-hydroxy bile acid-CoA-ester 3-dehydrogenase 1/3 (EC 1.1.1.395), 1 protein: a 3alpha-hydroxy bile acid CoA + NAD(+) = a 3-oxo bile acid CoA + NADH + H(+); choloyl-CoA + NAD(+) = 7alpha,12alpha-dihydroxy-3-oxochol-24-oyl-CoA + NADH + H(+); chenodeoxycholoyl-CoA + NAD(+) = 7alpha-hydroxy-3-oxochol-24-oyl-CoA + NADH + H(+); deoxycholoyl-CoA + NAD(+) = 12alpha-hydroxy-3-oxocholan-24-oyl-CoA + NADH + H(+); lithocholoyl-CoA + NAD(+) = 3-oxocholan-24-oyl-CoA + NADH + H(+)
- 3alpha-hydroxy bile acid-CoA-ester 3-dehydrogenase 2 (EC 1.1.1.395), 1 protein: a 3alpha-hydroxy bile acid CoA + NAD(+) = a 3-oxo bile acid CoA + NADH + H(+); choloyl-CoA + NAD(+) = 7alpha,12alpha-dihydroxy-3-oxochol-24-oyl-CoA + NADH + H(+); chenodeoxycholoyl-CoA + NAD(+) = 7alpha-hydroxy-3-oxochol-24-oyl-CoA + NADH + H(+); deoxycholoyl-CoA + NAD(+) = 12alpha-hydroxy-3-oxocholan-24-oyl-CoA + NADH + H(+); lithocholoyl-CoA + NAD(+) = 3-oxocholan-24-oyl-CoA + NADH + H(+)
- Bile acid--coenzyme A ligase (EC 6.2.1.7), 1 protein: cholate + ATP + CoA = choloyl-CoA + AMP + diphosphate; deoxycholate + ATP + CoA = deoxycholoyl-CoA + AMP + diphosphate; chenodeoxycholate + ATP + CoA = chenodeoxycholoyl-CoA + AMP + diphosphate
- Bile acid 7alpha-dehydratase (EC 4.2.1.106), 1 protein: 7alpha,12alpha-dihydroxy-3-oxochol-4-en-24-oyl-CoA = 12alpha-hydroxy-3-oxochola-4,6-dien-24-oyl-CoA + H2O; 7alpha-hydroxy-3-oxochol-4-en-24-oyl-CoA = 3-oxochol-4,6-dien-24-oyl-CoA + H2O; 7alpha,12alpha-dihydroxy-3-oxochol-4-en-24-oate = 12alpha-hydroxy-3-oxochola-4,6-dien-24-oate + H2O; 7alpha-hydroxy-3-oxochol-4-en-24-oate = 3-oxochola-4,6-dien-24-oate + H2O
- Bile acid CoA-transferase BaiF (EC 2.8.3.25), 1 protein: lithocholoyl-CoA + cholate = choloyl-CoA + lithocholate; deoxycholoyl-CoA + cholate = choloyl-CoA + deoxycholate; allodeoxycholoyl-CoA + cholate = allodeoxycholate + choloyl-CoA; allocholate + deoxycholoyl-CoA = allocholoyl-CoA + deoxycholate; allocholate + lithocholoyl-CoA = allocholoyl-CoA + lithocholate; allocholate + allodeoxycholoyl-CoA = allocholoyl-CoA + allodeoxycholate; lithocholoyl-CoA + chenodeoxycholate = chenodeoxycholoyl-CoA + lithocholate; deoxycholoyl-CoA + ursodeoxycholate = ursodeoxycholoyl-CoA + deoxycholate; ursodeoxycholate + lithocholoyl-CoA = ursodeoxycholoyl-CoA + lithocholate; allodeoxycholoyl-CoA + ursodeoxycholate = ursodeoxycholoyl-CoA + allodeoxycholate; beta-muricholate + lithocholoyl-CoA = beta-muricholoyl-CoA + lithocholate; beta-muricholate + deoxycholoyl-CoA = beta-muricholoyl-CoA + deoxycholate; beta-muricholate + allodeoxycholoyl-CoA = beta-muricholoyl-CoA + allodeoxycholate; choloyl-CoA + H2O = cholate + CoA + H(+); chenodeoxycholoyl-CoA + H2O = chenodeoxycholate + CoA + H(+)
- Bile acid CoA-transferase BaiK (EC 2.8.3.25), 1 protein: deoxycholoyl-CoA + cholate = choloyl-CoA + deoxycholate; allodeoxycholoyl-CoA + cholate = allodeoxycholate + choloyl-CoA; allocholate + deoxycholoyl-CoA = allocholoyl-CoA + deoxycholate; allocholate + allodeoxycholoyl-CoA = allocholoyl-CoA + allodeoxycholate; deoxycholoyl-CoA + ursodeoxycholate = ursodeoxycholoyl-CoA + deoxycholate; allodeoxycholoyl-CoA + ursodeoxycholate = ursodeoxycholoyl-CoA + allodeoxycholate
- Cholesterol 7-alpha-monooxygenase (EC 1.14.14.23), 1 protein: cholesterol + reduced [NADPH--hemoprotein reductase] + O2 = 7alpha-hydroxycholesterol + oxidized [NADPH--hemoprotein reductase] + H2O + H(+)
- 5-beta-cholestane-3-alpha,7-alpha-diol 12-alpha-hydroxylase (EC 1.14.14.139), 1 protein: 7alpha-hydroxycholest-4-en-3-one + reduced [NADPH--hemoprotein reductase] + O2 = 7alpha,12alpha-dihydroxycholest-4-en-3-one + oxidized [NADPH--hemoprotein reductase] + H2O + H(+); 5beta-cholestane-3alpha,7alpha-diol + reduced [NADPH--hemoprotein reductase] + O2 = 5beta-cholestane-3alpha,7alpha,12alpha-triol + oxidized [NADPH--hemoprotein reductase] + H2O + H(+); (25R)-3alpha,7alpha-dihydroxy-5beta-cholestan-26-oate + reduced [NADPH--hemoprotein reductase] + O2 = (25R)-3alpha,7alpha,12alpha-trihydroxy-5beta-cholestan-26-oate + oxidized [NADPH--hemoprotein reductase] + H2O + H(+); chenodeoxycholate + reduced [NADPH--hemoprotein reductase] + O2 = cholate + oxidized [NADPH--hemoprotein reductase] + H2O + H(+)
